Reaction: CO2 (MNXM13) = formate (MNXM39)
Not balanced or not checked.
Compounds:
- CO2 (MNXM13; chebi:16526), CO2, charge 0, SMILES O=C=O
- formate (MNXM39; chebi:15740), CHO2, charge -1, SMILES [H]C(=O)[O-]

The same reaction in each source database:
- KEGG: Formate <=> CO2
- ModelSEED: Formate = CO2 + H+

Names: R09094

Source identifiers: KEGG R09094, ModelSEED rxn15960
MetaNetX MNXR112537
